PCDHA8 (protocadherin alpha 8)
Signalling relations curated in SPIKE. Organism: Homo sapiens.

- Interacts with: CRK [PMID 17474147]